# HIF3A (hypoxia inducible factor 3 subunit alpha)

Organism: Homo sapiens
Source: CollecTRI2
Regulator class: DNA-binding transcription factor
Content: signed links from curated resources and from text mining of abstracts (ExTRI2); counts in brackets are statements of an increase or a decrease

Activated targets (15):
- ALDH1A1 (aldehyde dehydrogenase 1 family member A1): ExTRI2; PMID 14729976
- ANGPT2 (angiopoietin 2): ExTRI2; PMID 29986746
- COL10A1 (collagen type X alpha 1 chain): ExTRI2; PMID 26861791
- DDIT3 (DNA damage inducible transcript 3): ExTRI2; PMID 35391921
- DDIT4 (DNA damage inducible transcript 4): ExTRI2 (2 up, 0 down); PMID 26954587, 35391921
- EPO (erythropoietin): ExTRI2 (2 up, 1 down); PMID 29660430, 22022454, 31768607, 18667839
- FOXP2 (forkhead box P2): ExTRI2; PMID 23451260
- IGFBP1 (insulin like growth factor binding protein 1): ExTRI2; PMID 16166214
- KDM3A (lysine demethylase 3A): ExTRI2; PMID 34826399
- MMP13 (matrix metallopeptidase 13): ExTRI2; PMID 26861791
- RARB (retinoic acid receptor beta): ExTRI2; PMID 23451260
- SCGB1A1 (secretoglobin family 1A member 1): ExTRI2; PMID 23451260
- SOX2 (SRY-box transcription factor 2): ExTRI2; PMID 23451260
- STAT3 (signal transducer and activator of transcription 3): ExTRI2 (2 up, 0 down); PMID 26871465
- VCAM1 (vascular cell adhesion molecule 1): ExTRI2; PMID 29986746

Repressed targets (28):
- TH (tyrosine hydroxylase): ExTRI2; PMID 19433582
- SLC2A1 (solute carrier family 2 member 1): ExTRI2; PMID 29660430
- UCP1 (uncoupling protein 1): ExTRI2; PMID 35096807
- VEGFA (vascular endothelial growth factor A): ExTRI2, GEREDB (1 up, 7 down); PMID 16182248, 21069422, 11734856, 25340332, 27696675, 17990921, 30988710
- EDN1 (endothelin 1): ExTRI2, NTNU Curated (0 up, 2 down); PMID 18070924
- NPAS4 (neuronal PAS domain protein 4): ExTRI2; PMID 34675183
- NR1H4 (nuclear receptor subfamily 1 group H member 4): ExTRI2; PMID 19187229
- SIRT1 (sirtuin 1): ExTRI2; PMID 35096807
- HIF1A (hypoxia inducible factor 1 subunit alpha): ExTRI2, TRRUST, SIGNOR, GEREDB (0 up, 11 down); PMID 19755485, 21479871, 16182248, 28686797, 18070924, 29953500, 23485455, 27260617 and 1 more
- IGF1 (insulin like growth factor 1): ExTRI2; PMID 29660430
- CDH5 (cadherin 5): ExTRI2 (1 up, 2 down); PMID 25626335, 29986746
- PPARGC1A (PPARG coactivator 1 alpha): ExTRI2; PMID 35096807
- DIO2 (iodothyronine deiodinase 2): ExTRI2; PMID 35096807
- MCL1 (MCL1 apoptosis regulator, BCL2 family member): ExTRI2; PMID 33947838
- TIMP2 (TIMP metallopeptidase inhibitor 2): ExTRI2 (0 up, 2 down); PMID 27018975
- SIRT3 (sirtuin 3): ExTRI2; PMID 35096807
- PRDM16 (PR/SET domain 16): ExTRI2; PMID 35096807
- ENO2 (enolase 2): ExTRI2; PMID 21069422
- KDR (kinase insert domain receptor): ExTRI2 (0 up, 2 down); PMID 25626335, 17990921, 27696675
- BCL2L1 (BCL2 like 1): ExTRI2; PMID 33947838
- COL1A1 (collagen type I alpha 1 chain): ExTRI2; PMID 26861791
- LOX (lysyl oxidase): ExTRI2, GEREDB (0 up, 2 down); PMID 19694616
- TEK (TEK receptor tyrosine kinase): ExTRI2; PMID 25626335
- ELOVL3 (ELOVL fatty acid elongase 3): ExTRI2; PMID 35096807
- EPAS1 (endothelial PAS domain protein 1): ExTRI2, TRRUST, SIGNOR, GEREDB (1 up, 8 down); PMID 19755485, 21479871, 25626335, 18070924, 23451260, 28682438
- ANG (angiogenin): ExTRI2; PMID 25626335
- SLC2A4 (solute carrier family 2 member 4): ExTRI2; PMID 29660430
- ETS1 (ETS proto-oncogene 1, transcription factor): ExTRI2; PMID 25626335

Targets with no sign in the literature, given a negative sign by the database's default rules (3):
- BDNF (brain derived neurotrophic factor): ExTRI2; PMID 32873364
- GPT (glutamic--pyruvic transaminase): ExTRI2; PMID 28754107
- SOX9 (SRY-box transcription factor 9): ExTRI2; PMID 34826399
